RHEA:41103: 1-hexadecanoyl-2-(9Z)-octadecenoyl-3-octadecanoyl-sn-glycerol + H2O = 1-hexadecanoyl-3-octadecanoyl-sn-glycerol + (9Z)-octadecenoate + H(+)

Left side:
- 1-hexadecanoyl-2-(9Z)-octadecenoyl-3-octadecanoyl-sn-glycerol [1-palmitoyl-2-oleoyl-3-stearoyl-sn-glycerol]: CHEBI:77623; formula C55H104O6, charge 0; SMILES CCCCCCCC/C=C\CCCCCCCC(=O)O[C@H](COC(=O)CCCCCCCCCCCCCCC)COC(=O)CCCCCCCCCCCCCCCCC
- H2O [water]: CHEBI:15377; formula H2O, charge 0; SMILES O
Right side:
- 1-hexadecanoyl-3-octadecanoyl-sn-glycerol [1-palmitoyl-3-stearoyl-sn-glycerol]: CHEBI:77624; formula C37H72O5, charge 0; SMILES CCCCCCCCCCCCCCCCCC(=O)OC[C@H](O)COC(=O)CCCCCCCCCCCCCCC
- (9Z)-octadecenoate [oleate]: CHEBI:30823; formula C18H33O2, charge -1; SMILES CCCCCCCC/C=C\CCCCCCCC(=O)[O-]
- H(+) [hydron]: CHEBI:15378; formula H, charge 1; SMILES [H+]
Reaction SMILES (left to right): CCCCCCCC/C=C\CCCCCCCC(=O)O[C@H](COC(=O)CCCCCCCCCCCCCCC)COC(=O)CCCCCCCCCCCCCCCCC.[H]O[H]>>CCCCCCCCCCCCCCCCCC(=O)OC[C@H](O)COC(=O)CCCCCCCCCCCCCCC.CCCCCCCC/C=C\CCCCCCCC(=O)[O-].[H+]
Status: approved, chemically balanced.

Enzymes curated in Swiss-Prot (6 proteins, 6 organisms):
- Rattus norvegicus (Rat): Plb1, Phospholipase B1, membrane-associated (O54728; physiological direction left-to-right; experimental; PMID:9442064)
- Cavia porcellus (Guinea pig): PLB1, Phospholipase B1, membrane-associated (O70320; physiological direction left-to-right; by similarity)
- Homo sapiens (Human): PLB1, Phospholipase B1, membrane-associated (Q6P1J6; physiological direction left-to-right; by similarity)
- Monodelphis domestica (Gray short-tailed opossum): PLB1, Phospholipase B1, membrane-associated (Q06HQ7; physiological direction left-to-right; by similarity)
- Mus musculus (Mouse): Plb1, Phospholipase B1, membrane-associated (Q3TTY0; physiological direction left-to-right; by similarity)
- Oryctolagus cuniculus (Rabbit): PLB1, Phospholipase B1, membrane-associated (Q05017; physiological direction left-to-right; by similarity)

Literature: PMID:9442064
